Text mining of the figure suggests these Homo sapiens genes: TNC, TNN, TNR, TNXB, C1GALT1, C1GALT1C1, GCNT1, B3GNT2, GPR162, EEF1B2P2, NDUFA5, ST6GALNAC1

Caption: Overview of the O-GalNAc glycosylation pathway. Glycosyltransferases are shown in red and O-glycan structures in blue.
Paper: A Bitter Sweet Symphony: Immune Responses to Altered O-glycan Epitopes in Cancer. Lenneke A.M. Cornelissen, et al. Biomolecules. 2016 Jun;6(2):26. PMC4919921, F1
Pathway figure: O-GalNAc glycosylation pathway
